microRNA: mmu-miR-346-3p
Species: Mus musculus
Database: miRTarBase
Content: experimentally tested microRNA to target interactions; genes are those of the organism named

Repressed targets with strong evidence (2):
- Igf1 (insulin-like growth factor 1): Microarray, qRT-PCR, Western blot; PMID 26158199
- Traf3 (TNF receptor-associated factor 3): Luciferase reporter assay, Western blotting, Microarray, qRT-PCR; PMID 32839904
